# farnesyl-diphosphate farnesyltransferase
KEGG ortholog K00801
Symbol: FDFT1
EC: 2.5.1.21

[Reactions catalysed]
* 2 trans,trans-Farnesyl diphosphate <=> Diphosphate + Presqualene diphosphate (R00702)
* Presqualene diphosphate + NADPH + H+ <=> Diphosphate + Squalene + NADP+ (R02872)
* 2 trans,trans-Farnesyl diphosphate + NADPH + H+ <=> Squalene + 2 Diphosphate + NADP+ (R06223)

[Pathways]
* Steroid biosynthesis (map00100)
* Sesquiterpenoid and triterpenoid biosynthesis (map00909)
* Metabolic pathways (map01100)
* Biosynthesis of secondary metabolites (map01110)

[Modules]
* Cholesterol biosynthesis, FPP => cholesterol (M00101)
* Ergocalciferol biosynthesis, FPP => ergosterol/ergocalciferol (M00102)

[Diseases]
* Squalene synthase deficiency (H03060)

[Functional classification]
* KEGG Orthology (KO) > Brite Hierarchies > Protein families: metabolism > Prenyltransferases
* Enzymes > 2. Transferases > 2.5  Transferring alkyl or aryl groups, other than methyl groups > 2.5.1  Transferring alkyl or aryl groups, other than methyl groups (only sub-subclass identified to date) > 2.5.1.21  squalene synthase
* Prenyltransferases > Terpene biosynthesis > Squalene/phytoene synthase

[Genes in model organisms]
* Homo sapiens (human): FDFT1
* Mus musculus (house mouse): Fdft1
* Saccharomyces cerevisiae (budding yeast): ERG9
* Arabidopsis thaliana (thale cress): SQS1, SQS2
* Rattus norvegicus (rat): Fdft1
* Danio rerio (zebrafish): fdft1
* Schizosaccharomyces pombe (fission yeast): erg9
* Oryza sativa japonica (Japanese rice): 4334492, 4342663
* Synechocystis sp. PCC 6803: sll0513

[Cross-references]
* COG: COG1562
* GO: 0004310

[References]
* Jennings SM et al. Molecular cloning and characterization of the yeast gene for squalene synthetase. Proc Natl Acad Sci U S A 88:6038-42 (1991) PMID:2068081
* Kribii R et al. Cloning and characterization of the Arabidopsis thaliana SQS1 gene encoding squalene synthase--involvement of the C-terminal region of the enzyme in the channeling of squalene through the sterol pathway. Eur J Biochem 249:61-9 (1997) PMID:9363754
